Text mining of the figure suggests these Homo sapiens genes: CBL, CRK, VAMP2, GAB1, PTEN, SOCS3, GRB2, TSC2, BAD, MTOR, GRB10, EIF4E

Caption: Up-regulated transcripts are red (the darker red, the more up-regulation). Down-regulated ones are green (the darker green, the more down-regulation). The unchanged transcripts have no color. The signs between two components represent activation (arrow) and inhibition (bar or bar crossing arrow). Our data show that 4-hours of cold stimulation regulated multiple transcripts of the insulin signaling pathway in BAT of rats.
Paper: Responses of the Insulin Signaling Pathways in the Brown Adipose Tissue of Rats following Cold Exposure. Xiaofei Wang, et al. PLoS One. 2014;9(6):e99772. PMC4051765, F1
Pathway figure: Responses of the Insulin Signaling Pathways in the Brown Adipose Tissue of Rats following Cold Exposure
